Pathway figure: Proposed model for SlGRAS4‐dependent regulation of chilling injury tolerance in tomato
Paper: SlGRAS4 mediates a novel regulatory pathway promoting chilling tolerance in tomato. Yudong Liu, et al. Plant Biotechnol J. 2020 Jul;18(7):1620-1633. PMC7292549, F7

Caption: Proposed model for SlGRAS4‐dependent regulation of chilling injury tolerance in tomato. Our study uncovers a SlGRAS4‐regulated pathway underlying chilling injury tolerance. Deciphering the mechanism of this new pathway revealed that SlGRAS4 forms a homodimer that activates its own expression. SlGRAS4 is able to bind and activate the promoters of target genes involved in antioxidant capacity, calcium signalling, photosynthesis ability and energy metabolism. In this way, SlGRAS4 seems to operate independently of the ‘ICE1/CBF’ regulon. SlGRAS4 can also directly regulate SlCBF1, SlCBF2 and SlCBF3 expression by binding to their promoters. Therefore, the up‐regulation of SlCBFs may contribute to the higher chilling tolerance of SlGRAS4‐overexpressing lines. We provide a mechanism that SlGRAS4 positively regulates chilling injury resistance in tomato mainly by increasing antioxidant capacity and at least partially by CBF pathway.
